Curated chemical-gene interactions, Comparative Toxicogenomics Database
Organism: Rattus norvegicus

The compound results in increased expression of mRNA:
- Acly, Acsl4, Apob, Cdk5rap3, Fasn, Fgfr2, Fn1, Gpat3, Hsp90b1, Hyou1, Mapk14, Mt1a, Pdia4, Phgdh, Psat1, Rpl5, Rps24, Tmed10, Top2a (PMID 17203948)

The compound results in decreased expression of mRNA:
- Apoc3, Ccnd3, Cth, Egr1, Eif5, Klf10, Lox, Pc, Pygl, Scd (PMID 17203948)

The compound results in decreased expression of protein:
- Cyp2c6 (PMID 25786523)

The compound results in increased expression of protein:
- Edn1 (PMID 25601987)

Interactions in context:
- [Sucrose co-treated with the compound] results in increased expression of CYP4A1 mRNA (PMID 15670589)
- [Sucrose co-treated with the compound] results in increased expression of CYP4A2 mRNA (PMID 15670589)
- [Sucrose co-treated with the compound] results in decreased expression of PPARA protein (PMID 15670589)
- [Sucrose co-treated with the compound] results in decreased expression of RXRA protein (PMID 15670589)
- 4-Aminobenzoic Acid promotes the reaction [SLC22A7 protein results in increased export of the compound] (PMID 22981274)
- Benzoic Acid promotes the reaction [SLC22A7 protein results in increased export of the compound] (PMID 22981274)
- cinnamic acid promotes the reaction [SLC22A7 protein results in increased export of the compound] (PMID 22981274)
- Niacin promotes the reaction [SLC22A7 protein results in increased export of the compound] (PMID 22981274)
- [the compound co-treated with Benzoic Acid] promotes the reaction [SLC22A7 protein results in increased export of the compound] (PMID 22981274)
- the compound promotes the reaction [SLC22A7 protein results in increased export of the compound] (PMID 22981274)
- phenylacetic acid promotes the reaction [SLC22A7 protein results in increased export of the compound] (PMID 22981274)
- Salicylic Acid promotes the reaction [SLC22A7 protein results in increased export of the compound] (PMID 22981274)
- SLC22A7 protein results in increased export of the compound (PMID 22981274)

Effects on cell and tissue processes:
- [Niacinamide co-treated with S-Adenosylmethionine co-treated with Hydralazine] inhibits the reaction [[Sucrose co-treated with the compound] results in increased lipid droplet formation], in Liver (PMID 33408299)
- [Sucrose co-treated with the compound] results in increased lipid droplet formation, in Liver (PMID 33408299)
- [Niacinamide co-treated with S-Adenosylmethionine co-treated with Hydralazine] inhibits the reaction [[Sucrose co-treated with the compound] results in increased nicotinamide metabolic process], in Liver (PMID 33408299)
- [Niacinamide co-treated with S-Adenosylmethionine co-treated with Hydralazine] inhibits the reaction [[[Sucrose co-treated with the compound] results in increased nicotinamide metabolic process] which results in decreased abundance of Niacinamide], in Liver (PMID 33408299)
- [Sucrose co-treated with the compound] results in increased nicotinamide metabolic process, in Liver (PMID 33408299)
- [[Sucrose co-treated with the compound] results in increased nicotinamide metabolic process] which results in decreased abundance of N(1)-methyl-4-pyridone-5-carboxamide, in Liver (PMID 33408299)
- [[Sucrose co-treated with the compound] results in increased nicotinamide metabolic process] which results in decreased abundance of Niacinamide, in Liver (PMID 33408299)
- [Niacinamide co-treated with S-Adenosylmethionine co-treated with Hydralazine] inhibits the reaction [[Sucrose co-treated with the compound] results in decreased triglyceride homeostasis], in Liver (PMID 33408299)
- [Niacinamide co-treated with S-Adenosylmethionine co-treated with Hydralazine] inhibits the reaction [[[Sucrose co-treated with the compound] results in decreased triglyceride homeostasis] which results in increased abundance of Triglycerides], in Liver (PMID 33408299)
- [Sucrose co-treated with the compound] results in decreased triglyceride homeostasis, in Liver (PMID 33408299)
- [[Sucrose co-treated with the compound] results in decreased triglyceride homeostasis] which results in increased abundance of Triglycerides, in Liver (PMID 33408299)
- the compound inhibits the reaction [INS protein results in increased vasodilation], in Cardiovascular System (PMID 25601987)
- the compound inhibits the reaction [Metformin results in increased vasodilation], in Cardiovascular System (PMID 25601987)

Compound: Orotic Acid (MeSH D009963)
